Canonical Wnt/Beta-Catenin Pathway in Regulating Chondrocytic Hypertrophy in Mesenchymal Stem Cell-Based Cartilage Tissue Engineering
Role of Canonical Wnt/β-Catenin Pathway in Regulating Chondrocytic Hypertrophy in Mesenchymal Stem Cell-Based Cartilage Tissue Engineering. Xueqi Wang, et al. Front Cell Dev Biol. 2022;10:812081. PMC8820467, F2

Interactions of Wnt/β-catenin signaling with other molecules/pathways in governing chondrogenic hypertrophy in MSC chondrogenesis. LRP5/6: Lipoprotein Receptor-Related Protein 5/6; FZD: Frizzled; ALK1: Activin Receptor-Like kinase 1; CD105: Endoglin; TGFR2: TGF-Receptor 2; PTCH: Patched; SMO: Smoothened; GlI: Cubitus interruptus; MEF2: Myocyte enhancer factor; DC: Destruction Complex; APC: Adenomatous Polyposis Coli; CK1: Casein kinase 1; GSK3: Glycogen synthase kinase 3; EZH2: Zeste homologue 2; DOT1L: Disruptor of telomeric silencing 1-like; HDAC4: Histone deacetylase 4; IHH: Indian Hedgehog; YAP: Yes-associated protein; SIRT1: Silent mating type information regulator 2 homolog 1; XAV939, IWP-2, PKF and DKK1 are representative Wnt/β-catenin inhibitors in suppressing hypertrophy.

Possible Homo sapiens genes, matched automatically to the figure's text: SMAD5, SMAD1, DKK1, CTNNB1, LRP6, LRP5, APC, IHH, EZH2, DOT1L, RUNX2, RUNX3, SMO
